In vivo growth of Staphylococcus lugdunensis is facilitated by the concerted function of heme and non-heme iron acquisition mechanisms
In vivo growth of Staphylococcus lugdunensis is facilitated by the concerted function of heme and non-heme iron acquisition mechanisms. Ronald S. Flannagan, et al. J Biol Chem. 2022 May;298(5):101823. PMC9052147, F8

The iron acquisition systems of S. lugdunensis.S. lugdunensis can utilize heme and non-heme sources of iron to support bacterial growth in iron-restricted environments including the mammalian host. The iron-regulated surface determinant (Isd) pathway that functions as a high-affinity heme iron acquisition system is depicted. The Isd pathway is comprised of peptidoglycan anchored proteins (represented by the pink rectangle) that can bind free heme or hemoglobin at the bacterial cell surface and extract heme. At the cytoplasmic membrane, heme is bound by the lipoprotein IsdE and transported to the interior of the cell through the permease IsdF. Iron (Fe) is liberated from heme by the heme oxygenase IsdG (not depicted). Heme can also be transported through the cytoplasmic membrane by an ECF-type transporter encoded by the lhaSTA genes. While S. lugdunensis does not synthesize siderophore, it can also utilize xenosiderophores (i.e., siderophores made by other bacteria) to promote growth. The polycarboxylate siderophores staphyloferrin A and staphyloferrin B, made by S. aureus, can be taken up by the dedicated ABC-type transporters HtsABC and SirABC, respectively. Hydroxamate-type siderophores are transported through the FhuDBGC ABC-type transporter. The ATPase FhuC is utilized by Hts, Sir, and Fhu transport systems to hydrolyze ATP and provide the necessary energy for siderophore uptake. Catechol containing molecules such as norepinephrine, a host stress response hormone, are taken up by S. lugdunensis through the Sst1 ABC transporter encoded by the genes sstABCD1. The second Sst ABC-type transporter encoded by the sstABCD2 genes (indicated by the white shapes with dashed lines) does not appear to be expressed in S. lugdunensis and does not support S. lugdunensis growth on catecholamines as a source of iron. S. lugdunensis can also utilize iron directly from the environment through the function of the ferrous iron (Fe2+) transporter FeoAB. Collectively, these iron acquisition systems enable S. lugdunensis to access a broad range of iron sources, thereby enabling the bacteria to acquire this essential trace metal. Figure created with BioRender.com. ECF, energy coupling factor; L-DOPA, L-3,4-dihydroxyphenylalanine.
